Hydroxamic Acids
Mus musculus, Comparative Toxicogenomics Database, MeSH D006877

Interactions in context:
- Hydroxamic Acids analog inhibits the reaction [EGF protein promotes the reaction [STAT3 protein binds to EGFR protein]] (PMID 26088127)
- Hydroxamic Acids analog inhibits the reaction [EGF protein results in increased phosphorylation of STAT3 protein] (PMID 26088127)
- Hydroxamic Acids analog results in decreased phosphorylation of and results in decreased activity of STAT3 protein (PMID 26088127)
- Ethanol promotes the reaction [Hydroxamic Acids analog promotes the reaction [Dimethyl Sulfoxide inhibits the reaction [Poly I-C results in increased secretion of TNF protein]]] (PMID 22319556)
- Hydroxamic Acids analog inhibits the reaction [Poly I-C results in increased secretion of TNF protein] (PMID 22319556)
- Hydroxamic Acids analog promotes the reaction [Dimethyl Sulfoxide inhibits the reaction [lipopolysaccharide, Escherichia coli O111 B4 results in increased secretion of TNF protein]] (PMID 22319556)
- Hydroxamic Acids analog promotes the reaction [Dimethyl Sulfoxide inhibits the reaction [Poly I-C results in increased secretion of TNF protein]] (PMID 22319556)

Effects on cell and tissue processes:
- Hydroxamic Acids analog results in increased positive regulation of cell death, in NIH 3T3 Cells, Cell Line, Transformed (PMID 26088127)
